D-tagatose 6-phosphate degradation in Staphylococcus aureus (strain MW2)

Class: Carbohydrate metabolism

Sub-pathway: D-glyceraldehyde 3-phosphate and glycerone phosphate from D-tagatose 6-phosphate
Step 1 of 2: Tagatose-6-phosphate kinase, gene lacC (MW2119), UniProt P0A0B8, EC 2.7.1.144
  D-tagatofuranose 6-phosphate + ATP = D-tagatofuranose 1,6-bisphosphate + ADP + H(+) [RHEA:12420]
  Evidence for the pathway: by sequence model
Step 2 of 2: Tagatose 1,6-diphosphate aldolase, gene lacD (MW2118), UniProt Q8NVC9, EC 4.1.2.40
  D-tagatofuranose 1,6-bisphosphate = D-glyceraldehyde 3-phosphate + dihydroxyacetone phosphate [RHEA:22948]
  Evidence for the pathway: by sequence model
